Organism: Clostridium botulinum (strain Okra / Type B1)

Sub-pathway: LL-2,6-diaminopimelate from (S)-tetrahydrodipicolinate (acetylase route)
Step 1 of 3: 2,3,4,5-tetrahydropyridine-2,6-dicarboxylate N-acetyltransferase, gene dapH (CLD_1380), UniProt B1IMX1, EC 2.3.1.89
  (S)-2,3,4,5-tetrahydrodipicolinate + acetyl-CoA + H2O = L-2-acetamido-6-oxoheptanedioate + CoA [RHEA:13085]
  Function: Catalyzes the transfer of an acetyl group from acetyl-CoA to tetrahydrodipicolinate.
  Evidence for the pathway: by sequence model

Pathway: L-lysine biosynthesis via DAP pathway (amino-acid biosynthesis) in Clostridium botulinum (strain Okra / Type B1).
